# (-)-sulpiride
Type: synthetic organic, approved drug

Targets:
D2 receptor [DRD2] (antagonist; pKi 6.3-8.0; human; PMID 8301582, 1354163, 8301592)
D3 receptor [DRD3] (antagonist; pKi 6.7-7.7; human; PMID 8301582, 1354163, 8301592)
D4 receptor [DRD4] (antagonist; pKi 5.7-7.7; human; PMID 8301592, 8967990)